# IREB2
Organism: Homo sapiens
Identifier: P48200
Protein name: Iron-responsive element-binding protein 2

Regulation collected from pathway and interaction resources:
FBXL5 (F-box/LRR-repeat protein 5) inhibits IREB2 [HINT, SIGNOR; PMID 19762597, 31229404, 32126207, 19762596]
CDK1 (Cyclin-dependent kinase 1) inhibits IREB2 [PhosphoSite, REACH, SIGNOR, Sparser, iPTMnet, phosphoELM; PMID 18574241, 21348856]
CCNB1+CDK1 complex inhibits IREB2 [SIGNOR; PMID 18574241]
CDC14A (Dual specificity protein phosphatase CDC14A) activates IREB2 [DEPOD, SIGNOR; PMID 18574241]
CDK2 (Cyclin-dependent kinase 2) acts on IREB2 [PhosphoSite, iPTMnet; PMID 18574241]
VHL (von Hippel-Lindau disease tumor suppressor) inhibits IREB2 [SIGNOR; PMID 15777842]
Signalling regulators without a cited paper, each activates IREB2: MAX, MYC [Wang]
AR (Androgen receptor) regulates transcription of IREB2 [HTRIdb; PMID 20610535]
MYC (Myc proto-oncogene protein) induces transcription of IREB2 [GOA; PMID 9924025]
TP63 (Tumor protein 63) induces transcription of IREB2 [HTRI, HTRIdb, DoRothEA confidence D; PMID 17521434]
hsa-miR-935 targets the mRNA of IREB2 [miRTarBase; PMID 31920398]
Dephosphorylation at Ser157 by CDC14A [DEPOD; PMID 18574241]
Phosphorylation at Ser157 by CDK1 [KEA, PhosphoSite, REACH, SIGNOR, Sparser, phosphoELM; PMID 18574241, 21348856]; CDC14A [SIGNOR; PMID 18574241]; CDK2 [PhosphoSite]

Intercellular roles and location: intracellular